3-(carbamoylamino)-5-(3-fluorophenyl)-N-(3-piperidyl)thiophene-2-carboxamide
Homo sapiens, Comparative Toxicogenomics Database, MeSH C532363

3-(carbamoylamino)-5-(3-fluorophenyl)-N-(3-piperidyl)thiophene-2-carboxamide results in decreased activity of protein:
- CHEK1, CHEK2 (PMID 23897988)

Effects on cell and tissue processes:
- 3-(carbamoylamino)-5-(3-fluorophenyl)-N-(3-piperidyl)thiophene-2-carboxamide results in increased positive regulation of cell death, in Mammary Glands, Human, Cell Line, Tumor (PMID 25330770)
